A KEGG ortholog group

Functional classification
* KEGG Orthology (KO) > Brite Hierarchies > Protein families: metabolism > Peptidases and inhibitors
* KEGG Orthology (KO) > Brite Hierarchies > Protein families: signaling and cellular processes > Glycosylphosphatidylinositol (GPI)-anchored proteins
* Enzymes > 3. Hydrolases > 3.4  Acting on peptide bonds (peptidases) > 3.4.17  Metallocarboxypeptidases > 3.4.17.12  this ortholog
* Peptidases and inhibitors > Metallo peptidases > Family M14: carboxypeptidase A family
* Glycosylphosphatidylinositol (GPI)-anchored proteins > Enzymes

The ortholog described above: carboxypeptidase M
KEGG ortholog K01296
Symbol: CPM
EC: 3.4.17.12

Genes in model organisms
* Homo sapiens (human): CPM
* Mus musculus (house mouse): Cpm
* Drosophila melanogaster (fruit fly): CG4678
* Rattus norvegicus (rat): Cpm
* Danio rerio (zebrafish): cpm

Cross-references
* GO: 0004181

References
* Tan F et al. Effect of mutation of two critical glutamic acid residues on the activity and stability of human carboxypeptidase M and characterization of its signal for glycosylphosphatidylinositol anchoring. Biochem J 370:567-78 (2003) doi:10.1042/BJ20021495
